Molecular mechanism of ERA36-mediated protection against HG-induced apoptosis and senescence
ER-α36 prevents high glucose-induced cellular senescence and apoptosis in renal tubular cell. Dehai Yu, et al. Front Endocrinol (Lausanne). 2025;16(NA). PMC12183064, F6

Molecular mechanism of ER-α36-mediated protection against HG-induced apoptosis and senescence. Under HG conditions, reduced expression of ER-α36 leads to downregulation of EZH2 and H3K27me3 at the PTEN promoter. Increased expression of PTEN inhibits the PI3K/AKT signaling pathway, thereby inducing cellular apoptosis and senescence

Text mining of the figure suggests these Homo sapiens genes: EZH2, PTEN, BAX, CASP3
